Organism: Arabidopsis thaliana
Source: PlantGSEA

Genes (12):
- AT3G56350 (Iron/manganese superoxide dismutase family protein)
- CAT1 (catalase 1)
- CAT2 (cationic amino acid transporter 2)
- CAT3 (catalase 3)
- CCS (copper chaperone for SOD1)
- CSD1 (copper/zinc superoxide dismutase 1)
- CSD2 (copper/zinc superoxide dismutase 2)
- CSD3 (copper/zinc superoxide dismutase 3)
- FSD1 (Fe superoxide dismutase 1)
- FSD2 (Fe superoxide dismutase 2)
- FSD3 (Fe superoxide dismutase 3)
- MSD1 (manganese superoxide dismutase 1)

Set: SUPEROXIDE_RADICALS_DEGRADATION
superoxide radicals degradation
Collection: other
